One subsystem of iHN637, a genome-scale metabolic model of Clostridium ljungdahlii DSM 13528: 3 reactions and 2 genes.

reaction | equation | compartment | EC | gene rule | PMID
Arginine decarboxylase | L-Arginine + H+ -> Agmatine + CO2 | cytosol | 4.1.1.19 | CLJU_RS00675 or CLJU_RS16870 | -
Lysine decarboxylase | H+ + L-Lysine -> 1,5-Diaminopentane + CO2 | cytosol | 4.1.1.18 | CLJU_RS16870 or CLJU_RS00675 | -
Ornithine Decarboxylase | H+ + Ornithine -> CO2 + Putrescine | cytosol | 4.1.1.17 | CLJU_RS16870 or CLJU_RS00675 | -

Subsystem: Arginine and proline metabolism